Methoxychlor
Pimephales promelas, Comparative Toxicogenomics Database, MeSH D008731

Interactions in context:
- Methoxychlor affects the reaction [Estradiol binds to ER protein] (PMID 16398133)
